MNXR154722: Metabolism (Formation/Degradation) of ArgGluGlu

Reaction: L-arginine + 2 L-glutamate = Arginyl-Glutamyl-Glutamate + 2 H2O
Mass and charge balanced.
Compounds:
- L-arginine (MNXM739527; chebi:32682), C6H15N4O2, charge 1, SMILES NC(=[NH2+])NCCC[C@H]([NH3+])C(=O)[O-]
- L-glutamate (MNXM741173; chebi:29985), C5H8NO4, charge -1, SMILES [NH3+][C@@H](CCC(=O)[O-])C(=O)[O-]
- Arginyl-Glutamyl-Glutamate (MNXM744625; biggM:arggluglu), C16H27N6O8, charge -1, SMILES NC(=[NH2+])NCCC[C@@H](N)C(=O)N[C@@H](CCC(=O)[O-])C(=O)N[C@H](CCC(=O)[O-])C(=O)O
- H2O (WATER; mnx:WATER), H2O, charge 0, SMILES [H]O[H]

The same reaction in each source database:
- BiGG ARGGLUGLUr (Metabolism (Formation/Degradation) of ArgGluGlu): L-Arginine + 2 L-Glutamate = 2 H2O H2O + Arginyl-Glutamyl-Glutamate
- VMH ARGGLUGLUr: 2 Water + Arginyl-Glutamyl-Glutamate => 2 L-glutamate + L-arginine
